Data on one enzyme class from the literature (BRENDA) (part 3 of 6)

Inhibitors (-) (continued):
- Mg2+ (specific activity is reduced half in presence of Mg2+); Rattus norvegicus [Lamb 1999]
- Mn2+ (50% inhibition at 0.024 mM); Xenopus laevis [Rahman 2006]
- N,N'-(octane-1,8-diyl)bis(2,2-dichloroacetamide) (WIN 18,446; WIN 18,446, strong irreversible inhibition; WIN 18,446, weak inhibition); Homo sapiens [Jimenez 2019]
- N,N'-octamethylenebis (dichloroacetamide) (complete inhibition at very low concentration below 1 pM in cell culture in vivo, leads to posterolateral defects in the diaphragm in vivo); Rattus norvegicus [Mey 2003]
- N,N-diethylaminobenzaldehyde; Homo sapiens [Park 2017]
- N,N-diethylaminobenzaldehyde (DEAB; DEAB; DEAB); Homo sapiens [Jimenez 2019]
- N-(2-(trifluoromethyl)benzyl)-N-(1,3-dimethyl-2,4-dioxo-1,2,3,4-tetrahydropyrimidin-5-yl)-3-(4-(4-isopropylbenzoyl)piperazin-1-yl)propanamide; Homo sapiens [Ma 2020]
- N-(2-chlorobenzyl)-N-(1,3-dimethyl-2,4-dioxo-1,2,3,4-tetrahydropyrimidin-5-yl)-3-(4-(4-isopropylbenzoyl)piperazin-1-yl)propanamide; Homo sapiens [Ma 2020]
- N-(2-fluorobenzyl)-N-(1,3-dimethyl-2,4-dioxo-1,2,3,4-tetrahydropyrimidin-5-yl)-3-(4-(4-isopropylbenzoyl)piperazin-1-yl)propanamide; Homo sapiens [Ma 2020]
- N-(2-methoxybenzyl)-N-(1,3-dimethyl-2,4-dioxo-1,2,3,4-tetrahydropyrimidin-5-yl)-3-(4-(4-isopropylbenzoyl)piperazin-1-yl)propanamide; Homo sapiens [Ma 2020]
- N-(2-methylbenzyl)-N-(1,3-dimethyl-2,4-dioxo-1,2,3,4-tetrahydropyrimidin-5-yl)-3-(4-(4-isopropylbenzoyl)piperazin-1-yl)propanamide; Homo sapiens [Ma 2020]
- N-(3,5-dimethylbenzyl)-N-(1,3-dimethyl-2,4-dioxo-1,2,3,4-tetrahydropyrimidin-5-yl)-3-(4-(4-isopropylbenzoyl)piperazin-1-yl)propanamide; Homo sapiens [Ma 2020]
- N-(3-(trifluoromethyl)benzyl)-N-(1,3-dimethyl-2,4-dioxo-1,2,3,4-tetrahydropyrimidin-5-yl)-3-(4-(4-isopropylbenzoyl)piperazin-1-yl)propanamide 6.25% inhibition at 0.01 mM at pH 7.5, 25°C; Homo sapiens [Ma 2020]
- N-(3-chlorobenzyl)-N-(1,3-dimethyl-2,4-dioxo-1,2,3,4-tetrahydropyrimidin-5-yl)-3-(4-(4-isopropylbenzoyl)piperazin-1-yl)propanamide; Homo sapiens [Ma 2020]
- N-(3-fluorobenzyl)-N-(1,3-dimethyl-2,4-dioxo-1,2,3,4-tetrahydropyrimidin-5-yl)-3-(4-(4-isopropylbenzoyl)piperazin-1-yl)propanamide; Homo sapiens [Ma 2020]
- N-(3-methoxybenzyl)-N-(1,3-dimethyl-2,4-dioxo-1,2,3,4-tetrahydropyrimidin-5-yl)-3-(4-(4-isopropylbenzoyl)piperazin-1-yl)propanamide; Homo sapiens [Ma 2020]
- N-(3-methylbenzyl)-N-(1,3-dimethyl-2,4-dioxo-1,2,3,4-tetrahydropyrimidin-5-yl)-3-(4-(4-isopropylbenzoyl)piperazin-1-yl)propanamide; Homo sapiens [Ma 2020]
- N-(4,7-dimethyl-2-oxo-2H-1-benzopyran-6-yl)-2-methylpropanamide (40.2% inhibition at 0.01 mM); Homo sapiens [Buchman 2017]
- N-(4-chlorobenzyl)-N-(1,3-dimethyl-2,4-dioxo-1,2,3,4-tetrahydropyrimidin-5-yl)-3-(4-(4-isopropylbenzoyl)piperazin-1-yl)propanamide; Homo sapiens [Ma 2020]
- N-(4-fluorobenzyl)-N-(1,3-dimethyl-2,4-dioxo-1,2,3,4-tetrahydropyrimidin-5-yl)-3-(4-(4-isopropylbenzoyl)piperazin-1-yl)propanamide; Homo sapiens [Ma 2020]
- N-(4-methylbenzyl)-N-(1,3-dimethyl-2,4-dioxo-1,2,3,4-tetrahydropyrimidin-5-yl)-3-(4-(4-isopropylbenzoyl)piperazin-1-yl)propanamide; Homo sapiens [Ma 2020]
- N-(cyclobutylmethyl)-N-(1,3-dimethyl-2,4-dioxo-1,2,3,4-tetrahydropyrimidin-5-yl)-3-(4-(4-isopropylbenzoyl)piperazin-1-yl)propanamide; Homo sapiens [Ma 2020]
- N-(cyclohexylmethyl)-N-(1,3-dimethyl-2,4-dioxo-1,2,3,4-tetrahydropyrimidin-5-yl)-3-(4-(4-isopropylbenzoyl)piperazin-1-yl)propanamide; Homo sapiens [Ma 2020]
- N-(cyclopentylmethyl)-N-(1,3-dimethyl-2,4-dioxo-1,2,3,4-tetrahydropyrimidin-5-yl)-3-(4-(4-isopropylbenzoyl)piperazin-1-yl)propanamide; Homo sapiens [Ma 2020]
- N-(cyclopropylmethyl)-N-(1,3-dimethyl-2,4-dioxo-1,2,3,4-tetrahydropyrimidin-5-yl)-3-(4-(4-isopropylbenzoyl)piperazin-1-yl)propanamide; Homo sapiens [Ma 2020]
- N-benzyl-3-(2,3,5-trimethyl-7-oxo-7H-furo[3,2-g][1]benzopyran-6-yl)propanamide (6.4% inhibition at 0.01 mM); Homo sapiens [Buchman 2017]
- N-benzyl-N-(1,3-dimethyl-2,4-dioxo-1,2,3,4-tetrahydropyrimidin-5-yl)-3-(4-(4-isopropylbenzoyl)piperazin-1-yl)propanamide; Homo sapiens [Ma 2020]
- N-butyl-N-(1,3-dimethyl-2,4-dioxo-1,2,3,4-tetrahydropyrimidin-5-yl)-3-(4-(4-isopropylbenzoyl)piperazin-1-yl)propanamide; Homo sapiens [Ma 2020]
- N-ethyl-3-[4-(furan-2-carbonyl)piperazin-1-yl]-N-(4-methyl-2-oxo-2H-1-benzopyran-7-yl)propanamide; Homo sapiens [Ma 2020]
- N-ethyl-N-(1,3-dimethyl-2,4-dioxo-1,2,3,4-tetrahydropyrimidin-5-yl)-3-(4-(4-isopropylbenzoyl)piperazin-1-yl)propanamide; Homo sapiens [Ma 2020]
- N-isobutyl-N-(1,3-dimethyl-2,4-dioxo-1,2,3,4-tetrahydropyrimidin-5-yl)-3-(4-(4-isopropylbenzoyl)piperazin-1-yl)propanamide; Homo sapiens [Ma 2020]
- N-isopentyl-N-(1,3-dimethyl-2,4-dioxo-1,2,3,4-tetrahydropyrimidin-5-yl)-3-(4-(4-isopropylbenzoyl)piperazin-1-yl)propanamide; Homo sapiens [Ma 2020]
- N-isopropyl-N-(1,3-dimethyl-2,4-dioxo-1,2,3,4-tetrahydropyrimidin-5-yl)-3-(4-(4-isopropylbenzoyl)piperazin-1-yl)propanamide; Homo sapiens [Ma 2020]
- N-propyl-N-(1,3-dimethyl-2,4-dioxo-1,2,3,4-tetrahydropyrimidin-5-yl)-3-(4-(4-isopropylbenzoyl)piperazin-1-yl)propanamide; Homo sapiens [Ma 2020]
- NaCN; Rattus norvegicus [Leo 1989]
- NaCN (slight); Rattus norvegicus [Moffa 1970]
- NADH (0.2 mM, 62% inhibition); Xenopus laevis [Yamauchi 2002]
- NADH (inhibits noncompetitively, inhibition not reversed by direct addition of NAD+); Rattus norvegicus [Moffa 1970]
- NADPH (0.2 mM, 79% inhibition); Xenopus laevis [Yamauchi 2002]
- nitrofen (90% inhibition at 0.1 mM in cell culture in vivo, leads to posterolateral defects in the diaphragm in vivo); Rattus norvegicus [Mey 2003]
- p-chloromercuribenzoate; Rattus norvegicus [Moffa 1970]
- p-hydroxymercuribenzoate (complete inhibition at 1 mM in absence of DTT, 2 mM DTT protect nearly completely; strongly suppress enzyme reaction, reversed by addition of DTT); Mus musculus [Gagnon 2002]
- pravastatin sodium (cholesterol-lowering agent downregulates the expression of RALDH1,2 genes); Mus musculus [Huq 2006]
- retinal (strong substrate inhibition with 0.02 mM or more); Rattus norvegicus [Labrecque 1993]
- retinal (substrate inhibition with concentration greater than 0.006 mM); Rattus norvegicus [Posch 1992]
- retinol (40% uncompetitive inhibition of all-trans-retinal oxidation at 0.012 mM); Mus musculus [Gagnon 2003]
- SB-210661 (80% inhibition at 1 mM in cell culture in vivo, leads to posterolateral defects in the diaphragm in vivo); Rattus norvegicus [Mey 2003]
- WIN 18446; Gallus gallus, Homo sapiens [BRENDA reference 762796]
- Zn2+ (50% inhibition at 0.01 mM); Xenopus laevis [Rahman 2006]

Ki:
- inhibition kinetics; Homo sapiens [Jimenez 2019]
- kinetics, recombinant isozyme type-1; Mus musculus [Gagnon 2003]
- 0.0000051 mM for dichloro-all-trans-retinone (isoform RALDH2, at pH 8.2 and 25°C); Gallus gallus [BRENDA reference 762796]
- 0.00000674 mM for dichloro-all-trans-retinone (isoform RALDH3, at pH 8.2 and 25°C); Gallus gallus [BRENDA reference 762796]
- 0.00006435 mM for dichloro-all-trans-retinone (isoform RALDH2, at pH 8.2 and 25°C); Homo sapiens [BRENDA reference 762796]
- 0.0001944 mM for dichloro-all-trans-retinone (isoform RALDH1, at pH 8.2 and 25°C); Gallus gallus [BRENDA reference 762796]
- 0.00032 mM for beta-ionone (isoform RALDH4, using 13-cis retinal as substrate, in 100 mM HEPES buffer, pH 8.5, at 37°C); Mus musculus [Sima 2009]
- 0.00061 mM for beta-ionone (isoform RALDH4, using 9-cis retinal as substrate, in 100 mM HEPES buffer, pH 8.5, at 37°C); Mus musculus [Sima 2009]
- 0.005 mM for Chloral hydrate (recombinant isozyme type-1, pH 7.5, 25°C, with substrate all-trans-retinal); Mus musculus [Gagnon 2003]
- 0.005 mM for Zn2+ (50 mM Tris/HCl buffer, pH 8.0, 3.3 mM pyrazole, 100 mM KCl, 1 mM dithiothreitol, 12 mM acetaldehyde, 0.015-0.024 mM NAD+); Xenopus laevis [Rahman 2006]
- 0.011 mM for Zn2+ (50 mM Tris/HCl buffer, pH 8.0, 3.3 mM pyrazole, 100 mM KCl, 1 mM dithiothreitol, 1-12 mM acetaldehyde, 0.33 mM NAD+); Xenopus laevis [Rahman 2006]
- 0.0126 mM for Chloral hydrate; Rattus norvegicus [Leo 1989]
- 0.015 mM for Mn2+ (50 mM Tris/HCl buffer, pH 8.0, 3.3 mM pyrazole, 100 mM KCl, 1 mM dithiothreitol, 12 mM acetaldehyde, 0.015-0.024 mM NAD+); Xenopus laevis [Rahman 2006]
- 0.036 mM for Zn2+ (50 mM Tris/HCl buffer, pH 8.0, 3.3 mM pyrazole, 100 mM KCl, 1 mM dithiothreitol, 0.03 mM retinal, 0.056-0.12 mM NAD+); Xenopus laevis [Rahman 2006]
- 0.0377 mM for 3,3',5-tri-iodothyronine; Mus musculus [Graham 2006]
- 0.04 mM for Mn2+ (50 mM Tris/HCl buffer, pH 8.0, 3.3 mM pyrazole, 100 mM KCl, 1 mM dithiothreitol, 1-12 mM acetaldehyde, 0.33 mM NAD+); Xenopus laevis [Rahman 2006]
- 0.049 mM for acetaldehyde (recombinant isozyme type-1, pH 7.5, 25°C, with substrate all-trans-retinal); Mus musculus [Gagnon 2003]
- 0.052 mM for Mn2+ (50 mM Tris/HCl buffer, pH 8.0, 3.3 mM pyrazole, 100 mM KCl, 1 mM dithiothreitol, 0.03 mM retinal, 0.056-0.12 mM NAD+); Xenopus laevis [Rahman 2006]
- 0.11 mM for Mg2+ (50 mM Tris/HCl buffer, pH 8.0, 3.3 mM pyrazole, 100 mM KCl, 1 mM dithiothreitol, 12 mM acetaldehyde, 0.015-0.024 mM NAD+); Xenopus laevis [Rahman 2006]
- 0.17 mM for Mg2+ (50 mM Tris/HCl buffer, pH 8.0, 3.3 mM pyrazole, 100 mM KCl, 1 mM dithiothreitol, 1-12 mM acetaldehyde, 0.33 mM NAD+); Xenopus laevis [Rahman 2006]
- 0.27 mM for Ca2+ (50 mM Tris/HCl buffer, pH 8.0, 3.3 mM pyrazole, 100 mM KCl, 1 mM dithiothreitol, 12 mM acetaldehyde, 0.015-0.024 mM NAD+); Xenopus laevis [Rahman 2006]
- 0.3 mM for Ca2+ (50 mM Tris/HCl buffer, pH 8.0, 3.3 mM pyrazole, 100 mM KCl, 1 mM dithiothreitol, 1-12 mM acetaldehyde, 0.33 mM NAD+); Xenopus laevis [Rahman 2006]
- 0.349 mM for Mg2+ (50 mM Tris/HCl buffer, pH 8.0, 3.3 mM pyrazole, 100 mM KCl, 1 mM dithiothreitol, 0.03 mM retinal, 0.056-0.12 mM NAD+); Xenopus laevis [Rahman 2006]
- 0.479 mM for Ca2+ (50 mM Tris/HCl buffer, pH 8.0, 3.3 mM pyrazole, 100 mM KCl, 1 mM dithiothreitol, 0.03 mM retinal, 0.056-0.12 mM NAD+); Xenopus laevis [Rahman 2006]
- 0.53 mM for acetaldehyde (standard deviation 0.01 mM); Rattus norvegicus [Leo 1989]

IC50:
- 0.000055 mM for dichloro-all-trans-retinone (isoform RALDH2, at pH 8.2 and 25°C); Gallus gallus [BRENDA reference 762796]
- 0.000065 mM for 9,10-dimethyl-1,2,3,4-tetrahydro-5H-6,8-dioxacyclopenta[b]phenanthren-5-one (pH 7.5, 25°C); Homo sapiens [Buchman 2017]
- 0.000069 mM for 2,3-dimethyl-5-propyl-7H-furo[3,2-g][1]benzopyran-7-one (pH 7.5, 25°C); Homo sapiens [Buchman 2017]
- 0.00007 mM for N,N'-(octane-1,8-diyl)bis(2,2-dichloroacetamide) (pH 8.0, 25°C, recombinant enzyme); Homo sapiens [Jimenez 2019]
- 0.00013 mM for 2,3,5-trimethyl-6-[3-oxo-3-(piperidin-1-yl)propyl]-7H-furo[3,2-g][1]benzopyran-7-one (pH 7.5, 25°C); Homo sapiens [Buchman 2017]
- 0.00013 mM for 8,9-dimethyl-2,3-dihydrocyclopenta[c]furo[3,2-g][1]benzopyran-4(1H)-one (pH 7.5, 25°C); Homo sapiens [Buchman 2017]
- 0.00013 mM for 9,10-dimethyl-1,2,3,4-tetrahydro-5H-6,8-dioxacyclopenta[b]phenanthren-5-one (pH 7.5, 25°C); Homo sapiens [Buchman 2017]
- 0.00016127 mM for dichloro-all-trans-retinone (isoform RALDH3, at pH 8.2 and 25°C); Gallus gallus [BRENDA reference 762796]
- 0.00017 mM for 8,9-dimethyl-2,3-dihydrocyclopenta[c]furo[3,2-g][1]benzopyran-4(1H)-one (pH 7.5, 25°C); Homo sapiens [Buchman 2017]
- 0.00018 mM for N,N-diethylaminobenzaldehyde (pH 8.0, 25°C, recombinant enzyme); Homo sapiens [Jimenez 2019]
- 0.00019132 mM for dichloro-all-trans-retinone (isoform RALDH2, at pH 8.2 and 25°C); Homo sapiens [BRENDA reference 762796]
- 0.00027 mM for 2,3,5,6-tetramethyl-7H-furo[3,2-g][1]benzopyran-7-one (pH 7.5, 25°C); Homo sapiens [Buchman 2017]
- 0.0003 mM for 2,3,5-trimethyl-6-propyl-7H-furo[3,2-g][1]benzopyran-7-one (pH 7.5, 25°C); Homo sapiens [Buchman 2017]
- 0.00033 mM for 2,3,5,6-tetramethyl-7H-furo[3,2-g][1]benzopyran-7-one (pH 7.5, 25°C); Homo sapiens [Buchman 2017]
- 0.0004 mM for 2,3,5-trimethyl-6-propyl-7H-furo[3,2-g][1]benzopyran-7-one (pH 7.5, 25°C); Homo sapiens [Buchman 2017]
- 0.0004347 mM for dichloro-all-trans-retinone (isoform RALDH1, at pH 8.2 and 25°C); Gallus gallus [BRENDA reference 762796]
- 0.00076 mM for 3,5-dimethyl-6-propyl-7H-furo[3,2-g][1]benzopyran-7-one (pH 7.5, 25°C); Homo sapiens [Buchman 2017]
- 0.001 mM for citral (IC50 about 0.001 mM); Rattus norvegicus [Penzes 1997]
- 0.0011 mM for 3,5-dimethyl-6-propyl-7H-furo[3,2-g][1]benzopyran-7-one (pH 7.5, 25°C); Homo sapiens [Buchman 2017]
- 0.0012 mM for [3-benzyl-5-(4-chlorophenyl)-1-oxopyrimido[4,5-c]quinolin-2(1H)-yl]acetic acid (pH 8.0, 25°C, recombinant enzyme); Homo sapiens [Jimenez 2019]
- 0.0014 mM for apo-CRBP (IC50 0.0014 mM); Rattus norvegicus [Penzes 1997]
- 0.0016 mM for 2,3,5-trimethyl-6-[3-oxo-3-(piperidin-1-yl)propyl]-7H-furo[3,2-g][1]benzopyran-7-one (pH 7.5, 25°C); Homo sapiens [Buchman 2017]
- 0.0035 mM for [3-benzyl-5-(4-chlorophenyl)-1-oxopyrimido[4,5-c]quinolin-2(1H)-yl]acetic acid (pH 8.0, 25°C, recombinant enzyme); Homo sapiens [Jimenez 2019]
- 0.0045 mM for daidzin (pH 7.5, 25°C); Homo sapiens [Buchman 2017]
- 0.0054 mM for [(5E)-2,4-dioxo-5-([4-[(4-oxo-3-phenyl-3,4-dihydroquinazolin-2-yl)methoxy]phenyl]methylidene)-1,3-thiazolidin-3-yl]acetic acid (pH 8.0, 25°C, recombinant enzyme); Homo sapiens [Jimenez 2019]
- 0.0095 mM for N,N-diethylaminobenzaldehyde (pH 8.0, 25°C, recombinant enzyme); Homo sapiens [Jimenez 2019]
- 0.01 mM for 3-benzyl-4-methyl-2-oxo-2H-1-benzopyran-7-yl methanesulfonate (pH 7.5, 25°C); Homo sapiens [Buchman 2017]
- 0.011 mM for 3-benzyl-4-methyl-2-oxo-2H-1-benzopyran-7-yl methanesulfonate (pH 7.5, 25°C); Homo sapiens [Buchman 2017]
- 0.014 mM for 2,3,5-trimethyl-6-[3-oxo-3-(piperidin-1-yl)propyl]-7H-furo[3,2-g][1]benzopyran-7-one (pH 7.5, 25°C); Homo sapiens [Buchman 2017]
- 0.023 mM for [(5E)-2,4-dioxo-5-([4-[(4-oxo-3-phenyl-3,4-dihydroquinazolin-2-yl)methoxy]phenyl]methylidene)-1,3-thiazolidin-3-yl]acetic acid (pH 8.0, 25°C, recombinant enzyme); Homo sapiens [Jimenez 2019]
- 0.031 mM for N,N'-(octane-1,8-diyl)bis(2,2-dichloroacetamide) (pH 8.0, 25°C, recombinant enzyme); Homo sapiens [Jimenez 2019]
- 0.047 mM for N,N-diethylaminobenzaldehyde (pH 8.0, 25°C, recombinant enzyme); Homo sapiens [Jimenez 2019]
- 0.056 mM for N,N'-(octane-1,8-diyl)bis(2,2-dichloroacetamide) (pH 8.0, 25°C, recombinant enzyme); Homo sapiens [Jimenez 2019]

KM:
- Michaelis-Menten kinetics; Homo sapiens [Jimenez 2019]
- Michaelis-Menten kinetics and pre-steady-state kinetics; Rattus norvegicus, Homo sapiens [Bchini 2013b]
- kinetic analysis, isozyme type-2; Mus musculus [Gagnon 2002]
- kinetics, recombinant wild-type and chimeric mutant enzymes; Rattus norvegicus [Montplaisir 2002]
- 0.0002 mM for all-trans-retinal (F471L mutant); Mus musculus [Graham 2006]
- 0.0002 mM for all-trans-retinal (wild-type); Mus musculus [Graham 2006]
- 0.0003 mM for benzaldehyde; Rattus norvegicus [Penzes 1997]
- 0.0003 mM for decanal; Rattus norvegicus [Penzes 1997]
- 0.0003 mM for hexanal; Rattus norvegicus [Penzes 1997]
- 0.0003 mM for octanal; Rattus norvegicus [Penzes 1997]
- 0.0006 mM for 13-cis-retinal; Mus musculus [Gagnon 2002]
- 0.00062 mM for 13-cis-retinal (recombinant isozyme type-2, pH 9.0, 25°C); Mus musculus [Gagnon 2002]
- 0.00066 mM for all-trans-retinal (recombinant isozyme type-2, pH 9.0, 25°C); Mus musculus [Gagnon 2002]
- 0.0007 mM for all-trans-retinal; Mus musculus [Gagnon 2002]
- 0.0007 mM for octanal (wild-type); Mus musculus [Graham 2006]
- 0.0007 mM for retinal (cellular retinol-binding protein-bound retinal has lower Km of 0.0002 mM); Rattus norvegicus [Wang 1996]
- 0.0009 mM for octanal (F471L mutant); Mus musculus [Graham 2006]
- 0.001 mM for decanal (recombinant wild-type enzyme and mutant L459F/N460G, pH 8.5, 25°C); Mus musculus [Bordelon 2004]
- 0.001 mM for retinal (50 mM Tris/HCl buffer, pH 8.0, 3.3 mM pyrazole, 100 mM KCl, 1 mM dithiothreitol, 0.03 mM retinal, 0.056-0.12 mM NAD+); Xenopus laevis [Rahman 2006]
- 0.0015 mM for NADPH; Homo sapiens [Belyaeva 2008]
- 0.0017 mM for all-trans-retinal; Rattus norvegicus [Penzes 1997]
- 0.0018 mM for 12'-apo-beta-carotenal (isoform ALDH1A2, at pH 8.0 and 37°C); Homo sapiens [BRENDA reference 763752]
- 0.002 mM for all-trans-retinal (pH 8.5, 25°C, recombinant enzyme); Rattus norvegicus [Bchini 2013b]
- 0.002 mM for benzaldehyde; Homo sapiens [Collard 2007]
- 0.002 mM for retinal (wild type enzyme ALDH1A2, at pH 8.5 and 25°C); Rattus norvegicus [Bchini 2013a]
- 0.00225 mM for 9-cis-retinal (recombinant isozyme type-2, pH 9.0, 25°C); Mus musculus [Gagnon 2002]
- 0.0023 mM for 9-cis-retinal; Mus musculus [Gagnon 2002]
- 0.0029 mM for citral (pH 8.5, 25°C, recombinant enzyme); Rattus norvegicus [Bchini 2013b]
- 0.0029 mM for citral (wild type enzyme ALDH1A2, at pH 8.5 and 25°C); Rattus norvegicus [Bchini 2013a]
- 0.003 mM for 12'-apo-beta-carotenal (isoform ALDH1A3, at pH 8.0 and 37°C); Homo sapiens [BRENDA reference 763752]
- 0.003 mM for 9-cis retinal; Mus musculus [Sima 2009]
- 0.003 mM for 9-cis retinal (isoform RALDH4, in 100 mM HEPES buffer, pH 8.5, at 37°C); Mus musculus [Sima 2009]
- 0.003 mM for all-trans-retinol; Homo sapiens [Belyaeva 2008]
- 0.0032 mM for all-trans-retinaldehyde; Homo sapiens [Belyaeva 2008]
- 0.0034 mM for 13-cis retinal; Mus musculus [Sima 2009]
- 0.0034 mM for 13-cis retinal (isoform RALDH4, in 100 mM HEPES buffer, pH 8.5, at 37°C); Mus musculus [Sima 2009]
- 0.0036 mM for 9-cis-retinal (recombinant isozyme type-1, pH 7.5, 25°C); Mus musculus [Gagnon 2003]
- 0.0039 mM for all-trans retinal; Mus musculus [Sima 2009]
- 0.0039 mM for all-trans retinal (isoform RALDH3, in 10 mM Tris-HCl buffer, pH 8.5, at 37°C); Mus musculus [Sima 2009]
- 0.0044 mM for retinal (50 mM Tris/HCl buffer, pH 8.0, 3.3 mM pyrazole, 100 mM KCl, 1 mM dithiothreitol, 0.5 mM Ca2+, 0.03 mM retinal, 0.056-0.12 mM NAD+); Xenopus laevis [Rahman 2006]
- 0.0046 mM for retinal (50 mM Tris/HCl buffer, pH 8.0, 3.3 mM pyrazole, 100 mM KCl, 1 mM dithiothreitol, 0.04 mM Mn2+, 0.03 mM retinal, 0.056-0.12 mM NAD+); Xenopus laevis [Rahman 2006]
- 0.005 mM for 14'-apo-beta-carotenal (isoform ALDH1A2, at pH 8.0 and 37°C); Homo sapiens [BRENDA reference 763752]
- 0.005 mM for hexanal (recombinant wild-type enzyme, pH 8.5, 25°C); Mus musculus [Bordelon 2004]
- 0.005 mM for octanal (recombinant mutant L459F/N460G, pH 8.5, 25°C); Mus musculus [Bordelon 2004]
- 0.006 mM for retinal (50 mM Tris/HCl buffer, pH 8.0, 3.3 mM pyrazole, 100 mM KCl, 1 mM dithiothreitol, 0.3 mM Mg2+, 0.03 mM retinal, 0.056-0.12 mM NAD+); Xenopus laevis [Rahman 2006]
- 0.0063 mM for 2,4-decadienal (pH 8.5, 25°C, recombinant enzyme); Rattus norvegicus [Bchini 2013b]
- 0.0063 mM for 2,4-decadienal (wild type enzyme ALDH1A2, at pH 8.5 and 25°C); Rattus norvegicus [Bchini 2013a]
- 0.0064 mM for decanal (pH 8.5, 25°C, recombinant enzyme); Rattus norvegicus [Bchini 2013b]
- 0.0064 mM for decanal (wild type enzyme ALDH1A2, at pH 8.5 and 25°C); Rattus norvegicus [Bchini 2013a]
- 0.0064 mM for retinal (50 mM Tris/HCl buffer, pH 8.0, 3.3 mM pyrazole, 100 mM KCl, 1 mM dithiothreitol, 0.03 mM Zn2+ 0.03 mM retinal, 0.056-0.12 mM NAD+); Xenopus laevis [Rahman 2006]
- 0.0065 mM for decanal (wild-type); Mus musculus [Graham 2006]
- 0.0066 mM for propanal; Rattus norvegicus [Penzes 1997]
- 0.008 mM for hexanal (pH 8.0, 25°C, recombinant enzyme); Homo sapiens [Jimenez 2019]
- 0.008 mM for hexanal (recombinant mutant L459F/N460G, pH 8.5, 25°C); Mus musculus [Bordelon 2004]
- 0.0081 mM for all-trans-retinal (pH 8.5, 25°C, recombinant wild-type ALDH1A1 enzyme); Homo sapiens [Bchini 2013b]
- 0.0081 mM for retinal (wild type enzyme ALDH1A1, at pH 8.5 and 25°C); Homo sapiens [Bchini 2013a]
- 0.0085 mM for retinal (retinal bovine serum albumin, Km is 25 times lower than the Km for acetaldehyde); Rattus norvegicus [Labrecque 1993]
- 0.0086 mM for all-trans-retinal (pH 8.5, 25°C, recombinant mutant K127A); Homo sapiens [Bchini 2013b]
- 0.0086 mM for retinal (mutant enzyme K127A, at pH 8.5 and 25°C); Homo sapiens [Bchini 2013a]
- 0.0087 mM for 9-cis-retinal (25°C); Rattus norvegicus [Montplaisir 2002]
- 0.0087 mM for 9-cis-retinal (recombinant wild-type enzyme, pH 7.2, 25°C); Rattus norvegicus [Montplaisir 2002]
- 0.0089 mM for all-trans-retinal (pH 8.5, 25°C, recombinant mutant Y296A); Homo sapiens [Bchini 2013b]
- 0.0089 mM for retinal (mutant enzyme Y296A, at pH 8.5 and 25°C); Homo sapiens [Bchini 2013a]
- 0.01 mM for all-trans-retinal (25°C); Rattus norvegicus [Montplaisir 2002]
- 0.01 mM for all-trans-retinal (recombinant wild-type enzyme, pH 7.2, 25°C); Rattus norvegicus [Montplaisir 2002]
- 0.01 mM for decanal (pH 8.5, 25°C, recombinant wild-type ALDH1A1 enzyme); Homo sapiens [Bchini 2013b]
- 0.01 mM for decanal (wild type enzyme ALDH1A1, at pH 8.5 and 25°C); Homo sapiens [Bchini 2013a]
- 0.01 mM for octanal (recombinant wild-type enzyme, pH 8.5, 25°C); Mus musculus [Bordelon 2004]
- 0.0104 mM for retinal (retinal-Tween-80); Rattus norvegicus [Labrecque 1993]
- 0.011 mM for all-trans-retinal (pH 8.5, 25°C, recombinant mutant N120A); Homo sapiens [Bchini 2013b]
- 0.011 mM for retinal (mutant enzyme N120A, at pH 8.5 and 25°C); Homo sapiens [Bchini 2013a]
- 0.0116 mM for all-trans-retinal (recombinant isozyme type-1, pH 7.5, 25°C); Mus musculus [Gagnon 2003]
- 0.012 mM for 14'-apo-beta-carotenal (isoform ALDH1A1, at pH 8.0 and 37°C); Homo sapiens [BRENDA reference 763752]
- 0.014 mM for acetaldehyde (recombinant wild-type enzyme, pH 8.5, 25°C); Mus musculus [Bordelon 2004]
- 0.015 mM for all-trans-retinal (pH 8.5, 25°C, recombinant mutant Y296V); Homo sapiens [Bchini 2013b]
- 0.015 mM for retinal (mutant enzyme Y296V, at pH 8.5 and 25°C); Homo sapiens [Bchini 2013a]
- 0.019 mM for acetaldehyde (50 mM Tris/HCl buffer, pH 8.0, 3.3 mM pyrazole, 100 mM KCl, 1 mM dithiothreitol, 0.01 mM Zn2+, 12 mM acetaldehyde, 0.015-0.024 mM NAD+); Xenopus laevis [Rahman 2006]
- 0.022 mM for NAD+ (standard deviation 0.004 mM); Rattus norvegicus [Penzes 1997]
- 0.0221 mM for hexanal (wild-type); Mus musculus [Graham 2006]
- 0.023 mM for hexanal (pH 8.5, 25°C, recombinant enzyme); Rattus norvegicus [Bchini 2013b]
- 0.023 mM for hexanal (wild type enzyme ALDH1A2, at pH 8.5 and 25°C); Rattus norvegicus [Bchini 2013a]
- 0.024 mM for acetaldehyde (50 mM Tris/HCl buffer, pH 8.0, 3.3 mM pyrazole, 100 mM KCl, 1 mM dithiothreitol, 0.02 Mn2+, 12 mM acetaldehyde, 0.015-0.024 mM NAD+); Xenopus laevis [Rahman 2006]
- 0.027 mM for acetaldehyde (50 mM Tris/HCl buffer, pH 8.0, 3.3 mM pyrazole, 100 mM KCl, 1 mM dithiothreitol, 0.03 mM Ca2+, 12 mM acetaldehyde, 0.015-0.024 mM NAD+); Xenopus laevis [Rahman 2006]
- 0.028 mM for acetaldehyde (50 mM Tris/HCl buffer, pH 8.0, 3.3 mM pyrazole, 100 mM KCl, 1 mM dithiothreitol, 0.1 mM Mg2+, 12 mM acetaldehyde, 0.015-0.024 mM NAD+); Xenopus laevis [Rahman 2006]
- 0.031 mM for acetaldehyde (recombinant mutant L459F/N460G, pH 8.5, 25°C); Mus musculus [Bordelon 2004]
- 0.0431 mM for NAD+ (F471L mutant); Mus musculus [Graham 2006]
- 0.0528 mM for NAD+ (wild-type); Mus musculus [Graham 2006]
- 0.055 mM for acetaldehyde (50 mM Tris/HCl buffer, pH 8.0, 3.3 mM pyrazole, 100 mM KCl, 1 mM dithiothreitol, 12 mM acetaldehyde, 0.015-0.024 mM NAD+); Xenopus laevis [Rahman 2006]
- 0.066 mM for retinal; Rattus norvegicus [Leo 1989]
- 0.067 mM for NAD+ (recombinant wild-type enzyme, pH 8.5, 25°C); Mus musculus [Bordelon 2004]
- 0.0807 mM for retinal (isoform RALDH2, at pH 8.2 and 25°C); Gallus gallus [BRENDA reference 762796]
- 0.085 mM for NAD+ (partially purified recombinant ALDH1A1 at pH 7.1 and in the presence of 0.1 mM 3-deoxyglucosone); Homo sapiens [Collard 2007]
- 0.095 mM for 3-deoxyglucosone (partially purified recombinant ALDH1A1 at pH 7.1 and in the presence of 1 mM NAD); Homo sapiens [Collard 2007]
- 0.103 mM for benzaldehyde (wild-type); Mus musculus [Graham 2006]
- 0.166 mM for NAD+ (microsomes, high-fate diet rats, pH and temperature not specified in the publication); Rattus norvegicus [Zhang 2015]
- 0.1822 mM for NAD+ (microsomes, control rats, pH and temperature not specified in the publication); Rattus norvegicus [Zhang 2015]
- 0.2269 mM for NAD+ (cytosol, control rats, pH and temperature not specified in the publication); Rattus norvegicus [Zhang 2015]
- 0.2424 mM for NAD+ (cytosol, high-fate diet rats, pH and temperature not specified in the publication); Rattus norvegicus [Zhang 2015]
- 0.3 mM for retinal; Rattus norvegicus [Moffa 1970]
- 0.39 mM for NAD+ (recombinant mutant L459F/N460G, pH 8.5, 25°C); Mus musculus [Bordelon 2004]
- 0.76 mM for retinal; Rattus norvegicus [Posch 1992]
- 1.4 mM for acetaldehyde (50 mM Tris/HCl buffer, pH 8.0, 3.3 mM pyrazole, 100 mM KCl, 1 mM dithiothreitol, 0.3 mM Ca2+, 1-12 mM acetaldehyde, 0.33 mM NAD+); Xenopus laevis [Rahman 2006]
- 1.8 mM for acetaldehyde (50 mM Tris/HCl buffer, pH 8.0, 3.3 mM pyrazole, 100 mM KCl, 1 mM dithiothreitol, 0.1 mM Mg2+, 1-12 mM acetaldehyde, 0.33 mM NAD+); Xenopus laevis [Rahman 2006]
- 2 mM for acetaldehyde (50 mM Tris/HCl buffer, pH 8.0, 3.3 mM pyrazole, 100 mM KCl, 1 mM dithiothreitol, 0.02 mM Mn2+, 1-12 mM acetaldehyde, 0.33 mM NAD+); Xenopus laevis [Rahman 2006]
- 2.1 mM for acetaldehyde (50 mM Tris/HCl buffer, pH 8.0, 3.3 mM pyrazole, 100 mM KCl, 1 mM dithiothreitol, 0.01 mM Zn2+, 1-12 mM acetaldehyde, 0.33 mM NAD+); Xenopus laevis [Rahman 2006]
- 3.4 mM for acetaldehyde (50 mM Tris/HCl buffer, pH 8.0, 3.3 mM pyrazole, 100 mM KCl, 1 mM dithiothreitol, 1-12 mM acetaldehyde, 0.33 mM NAD+); Xenopus laevis [Rahman 2006]
- 6 mM for NADH; Homo sapiens [Belyaeva 2008]

kcat:
- 0.008 s-1 for all-trans-retinal (pH 8.5, 25°C, recombinant mutant Y296V); Homo sapiens [Bchini 2013b]
- 0.008 s-1 for retinal (mutant enzyme Y296V, at pH 8.5 and 25°C); Homo sapiens [Bchini 2013a]
- 0.017 s-1 for all-trans-retinal (pH 8.5, 25°C, recombinant mutant Y296A); Homo sapiens [Bchini 2013b]
- 0.017 s-1 for retinal (mutant enzyme Y296A, at pH 8.5 and 25°C); Homo sapiens [Bchini 2013a]
- 0.022 s-1 for 12'-apo-beta-carotenal (isoform ALDH1A3, at pH 8.0 and 37°C); Homo sapiens [BRENDA reference 763752]
- 0.03 s-1 for all-trans-retinal (pH 8.5, 25°C, recombinant mutant K127A); Homo sapiens [Bchini 2013b]
- 0.03 s-1 for all-trans-retinal (pH 8.5, 25°C, recombinant mutant N120A); Homo sapiens [Bchini 2013b]
- 0.03 s-1 for retinal (mutant enzyme K127A, at pH 8.5 and 25°C); Homo sapiens [Bchini 2013a]
- 0.03 s-1 for retinal (mutant enzyme N120A, at pH 8.5 and 25°C); Homo sapiens [Bchini 2013a]
- 0.052 s-1 for 14'-apo-beta-carotenal (isoform ALDH1A1, at pH 8.0 and 37°C); Homo sapiens [BRENDA reference 763752]
- 0.07 s-1 for all-trans-retinal (pH 8.5, 25°C, recombinant enzyme); Homo sapiens [Bchini 2013b]
- 0.07 s-1 for retinal (wild type enzyme ALDH1A1, at pH 8.5 and 25°C); Homo sapiens [Bchini 2013a]
- 0.078 s-1 for 14'-apo-beta-carotenal (isoform ALDH1A2, at pH 8.0 and 37°C); Homo sapiens [BRENDA reference 763752]
- 0.1 s-1 for all-trans-retinal (pH 8.5, 25°C, recombinant enzyme); Rattus norvegicus [Bchini 2013b]
- 0.1 s-1 for citral (pH 8.5, 25°C, recombinant enzyme); Rattus norvegicus [Bchini 2013b]
- 0.1 s-1 for citral (wild type enzyme ALDH1A2, at pH 8.5 and 25°C); Rattus norvegicus [Bchini 2013a]
- 0.1 s-1 for retinal (wild type enzyme ALDH1A2, at pH 8.5 and 25°C); Rattus norvegicus [Bchini 2013a]
- 0.142 s-1 for 12'-apo-beta-carotenal (isoform ALDH1A2, at pH 8.0 and 37°C); Homo sapiens [BRENDA reference 763752]
- 0.15 s-1 for 2,4-decadienal (pH 8.5, 25°C, recombinant enzyme); Rattus norvegicus [Bchini 2013b]
- 0.15 s-1 for 2,4-decadienal (wild type enzyme ALDH1A2, at pH 8.5 and 25°C); Rattus norvegicus [Bchini 2013a]
- 0.2 s-1 for benzaldehyde (wild-type); Mus musculus [Graham 2006]
- 0.3 s-1 for hexanal (wild-type); Mus musculus [Graham 2006]
- 0.4 s-1 for decanal (wild-type); Mus musculus [Graham 2006]
- 1 s-1 for decanal (pH 8.5, 25°C, recombinant enzyme); Homo sapiens [Bchini 2013b]
- 13 s-1 for retinal (all-trans-retinal, F471L mutant); Mus musculus [Graham 2006]
- 2 s-1 for hexanal (pH 8.5, 25°C, recombinant enzyme); Rattus norvegicus [Bchini 2013b]
- 2 s-1 for hexanal (wild type enzyme ALDH1A2, at pH 8.5 and 25°C); Rattus norvegicus [Bchini 2013a]
- 2.2 s-1 for decanal (pH 8.5, 25°C, recombinant enzyme); Rattus norvegicus [Bchini 2013b]
- 2.2 s-1 for decanal (wild type enzyme ALDH1A2, at pH 8.5 and 25°C); Rattus norvegicus [Bchini 2013a]
- 3.1 s-1 for NAD+ (F471L mutant); Mus musculus [Graham 2006]
- 3.3 s-1 for NAD+ (wild-type); Mus musculus [Graham 2006]
- 3.9 s-1 for retinal (all-trans-retinal, wild-type); Mus musculus [Graham 2006]
- 4.8 s-1 for octanal (wild-type); Mus musculus [Graham 2006]
- 5.4 s-1 for octanal (F471L mutant); Mus musculus [Graham 2006]

Enzyme: EC 1.2.1.36: retinal dehydrogenase.

References:
[Moffa 1970] Moffa, D.J.; Lotspeich, F.J.; Krause, R.F. Preparation and properties of retinal-oxidizing enzyme from rat intestinal mucosa (1970), J. Biol. Chem., 245, 439-447.
[Leo 1989] Leo, M.A.; Kim, C.I.; Lowe, N.; Lieber, C.S. Increased hepatic retinal dehydrogenase activity after phenobarbital and ethanol administration (1989), Biochem. Pharmacol., 38, 97-103.
[Gagnon 2002] Gagnon, I.; Duester, G.; Bhat, P.V. Kinetic analysis of mouse retinal dehydrogenase type-2 (RALDH2) for retinal substrates (2002), Biochim. Biophys. Acta, 1596, 156-162.
[Penzes 1997] Penzes, P.; Wang, X.; Napoli, J.L. Enzymic characteristics of retinal dehydrogenase type I expressed in Escherichia coli (1997), Biochim. Biophys. Acta, 1342, 175-181.
[Labrecque 1993] Labrecque, J.; Bhat, P.V.; Lacroix, A. Purification and partial characterization of a rat kidney aldehyde dehydrogenase that oxidizes retinal to retinoic acid (1993), Biochem. Cell Biol., 71, 85-89.
[Lamb 1999] Lamb, A.L.; Newcomer, M.E. The structure of retinal dehydrogenase type II at 2.7 A resolution: implications for retinal specificity (1999), Biochemistry, 38, 6003-6011.
[Wang 1996] Wang, X.; Penzes, P.; Napoli, J.L. Cloning of a cDNA encoding an aldehyde dehydrogenase and its expression in Escherichia coli. Recognition of retinal as substrate (1996), J. Biol. Chem., 271, 16288-16293.
[Posch 1992] Posch, K.C.; Burns, R.D; Napoli, J.L. Biosynthesis of all-trans-retinoic acid from retinal. Recognition of retinal bound to cellular retinol binding protein (type I) as substrate by a purified cytosolic dehydrogenase (1992), J. Biol. Chem., 267, 19676-19682.
[Mey 2003] Mey, J.; Babiuk, R.P.; Clugston, R.; Zhang, W.; Greer, J.J. Retinal dehydrogenase-2 is inhibited by compounds that induce congenital diaphragmatic hernias in rodents (2003), Am. J. Pathol., 162, 673-679.
[Gagnon 2003] Gagnon, I.; Duester, G.; Bhat, P.V. Enzymatic characterization of recombinant mouse retinal dehydrogenase type 1 (2003), Biochem. Pharmacol., 65, 1685-1690.
[Yamauchi 2002] Yamauchi, K.; Nakajima, J. Effect of coenzymes and thyroid hormones on the dual activities of Xenopus cytosolic thyroid-hormone-binding protein (xCTBP) with aldehyde dehydrogenase activity (2002), Eur. J. Biochem., 269, 2257-2264.
[Montplaisir 2002] Montplaisir, V.; Lan, N.C.; Guimond, J.; Savineau, C.; Bhat, P.V.; Mader, S. Recombinant class I aldehyde dehydrogenases specific for all-trans- or 9-cis-retinal (2002), J. Biol. Chem., 277, 17486-17492.
[Bordelon 2004] Bordelon, T.; Montegudo, S.K.; Pakhomova, S.; Oldham, M.L.; Newcomer, M.E. A disorder to order transition accompanies catalysis in retinaldehyde dehydrogenase type II (2004), J. Biol. Chem., 279, 43085-43091.
[Graham 2006] Graham, C.E.; Brocklehurst, K.; Pickersgill, R.W.; Warren, M.J. Characterization of retinaldehyde dehydrogenase 3 (2006), Biochem. J., 394, 67-75.
[Huq 2006] Huq, M.D.; Tsai, N.P.; Gupta, P.; Wei, L.N. Regulation of retinal dehydrogenases and retinoic acid synthesis by cholesterol metabolites (2006), EMBO J., 25, 3203-3213.
[Rahman 2006] Rahman, F.B.; Yamauchi, K. Uncompetitive inhibition of Xenopus laevis aldehyde dehydrogenase 1A1 by divalent cations (2006), Zool. Sci., 23, 239-244.
[Belyaeva 2008] Belyaeva, O.V.; Korkina, O.V.; Stetsenko, A.V.; Kedishvili, N.Y. Human retinol dehydrogenase 13 (RDH13) is a mitochondrial short-chain dehydrogenase/reductase with a retinaldehyde reductase activity (2008), FEBS J., 275, 138-147.
[Collard 2007] Collard, F.; Vertommen, D.; Fortpied, J.; Duester, G.; Van Schaftingen, E. Identification of 3-deoxyglucosone dehydrogenase as aldehyde dehydrogenase 1A1 (retinaldehyde dehydrogenase 1) (2007), Biochimie, 89, 369-373.
[Sima 2009] Sima, A.; Parisotto, M.; Mader, S.; Bhat, P.V. Kinetic characterization of recombinant mouse retinal dehydrogenase types 3 and 4 for retinal substrates (2009), Biochim. Biophys. Acta, 1790, 1660-1664.
[Bchini 2013a] Bchini, R.; Vasiliou, V.; Branlant, G.; Talfournier, F.; Rahuel-Clermont, S. Retinoic acid biosynthesis catalyzed by retinal dehydrogenases relies on a rate-limiting conformational transition associated with substrate recognition (2013), Chem. Biol. Interact., 202, 78-84.
[Bchini 2013b] Bchini, R.; Vasiliou, V.; Branlant, G.; Talfournier, F.; Rahuel-Clermont, S. Retinoic acid biosynthesis catalyzed by retinal dehydrogenases relies on a rate-limiting conformational transition associated with substrate recognition (2013), Chem. Biol. Interact., 202, 78-84 .
[Zhang 2015] Zhang, M.; Liu, C.; Hu, M.Y.; Zhang, J.; Xu, P.; Li, F.; Zhong, Z.Y.; Liu, L.; Liu, X.D. High-fat diet enhanced retinal dehydrogenase activity, but suppressed retinol dehydrogenase activity in liver of rats (2015), J. Pharmacol. Sci., 127, 430-438 .
[Ma 2020] Ma, Z.; Jiang, L.; Li, G.; Liang, D.; Li, L.; Liu, L.; Jiang, C. Design, synthesis of 1,3-dimethylpyrimidine-2,4-diones as potent and selective aldehyde dehydrogenase 1A1 (ALDH1A1) inhibitors with glucose consumption improving activity (2020), Bioorg. Chem., 101, 103971 .
[BRENDA reference 762796] BRENDA reference 762796 
[Jimenez 2019] Jimenez, R.; Pequerul, R.; Amor, A.; Lorenzo, J.; Metwally, K.; Aviles, F.X.; Pares, X.; Farres, J. Inhibitors of aldehyde dehydrogenases of the 1A subfamily as putative anticancer agents kinetic characterization and effect on human cancer cells (2019), Chem. Biol. Interact., 306, 123-130 .
[Buchman 2017] Buchman, C.D.; Hurley, T.D. Inhibition of the aldehyde dehydrogenase 1/2 family by psoralen and coumarin derivatives (2017), J. Med. Chem., 60, 2439-2455 .
[Park 2017] Park, J.W.; Jung, K.H.; Lee, J.H.; Moon, S.H.; Cho, Y.S.; Lee, K.H. Inhibition of aldehyde dehydrogenase 1 enhances the cytotoxic effect of retinaldehyde on A549 cancer cells (2017), Oncotarget, 8, 99382-99393 .
[BRENDA reference 763752] BRENDA reference 763752